Glycerol-3-phosphate acyltransferase 1, mitochondrial (gene GPAM, UniProt Q5GJ77, BMDBP00934)

Organism: Bos taurus
Type: enzyme
EC: 2.3.1.15
General function: Lipid transport and metabolism
Specific function: Esterifies acyl-group from acyl-ACP to the sn-1 position of glycerol-3-phosphate, an essential step in glycerolipid biosynthesis.

Reactions
Glycerol 3-phosphate + Palmityl-CoA => LPA(16:0/0:0) + Coenzyme A

Associated metabolites
Glycerol 3-phosphate

Pathways
CDP-diacylglycerol biosynthesis; CDP-diacylglycerol from sn-glycerol 3-phosphate: step 1/3; Glycerolipid Metabolism (SMP0087230); Phospholipid Biosynthesis (SMP0087228); Phospholipid metabolism